MNXR183794: reaction in the MetaNetX namespace

Reaction: 2-all trans-hexaprenyl-6-methoxyaminophenol (MNXM147371) + 5 H(+) (MNXM1) + 4 Reduced-ferredoxins (MNXM681091) + O2 (MNXM735438) = 2-methoxy-6-(all-trans-hexaprenyl)benzene-1,4-diol (MNXM5473) + 4 Oxidized-ferredoxins (MNXM588581) + NH4(+) (MNXM729302) + H2O (WATER)
Mass and charge balanced.
EC numbers: 1.14.15.-

The same reaction in each source database:
- ModelSEED rxn40997: O2 + 5 H+ + 4 Reduced-ferredoxins + 2-demethyl-4-amino-demethoxy-Q6H2 = H2O + NH3 + 2-methoxy-6-all trans-hexaprenyl-2-methoxy-1,4-benzoquinol + 4 Oxidized-ferredoxins
